Add1 (MGI:MGI:87918)
GO-CAM causal activity model. Organism: Mus musculus.

Annotated activities:
- Add1 acts causally upstream of or within hemoglobin metabolic process [PMID 18723693]
- Add1 acts causally upstream of or within cell morphogenesis [PMID 18723693]
- Add1 acts causally upstream of or within multicellular organism growth [PMID 18723693]
- Add1 acts causally upstream of or within erythrocyte differentiation [PMID 18723693]
- Add1 acts causally upstream of or within cell volume homeostasis (occurs in platelet) [PMID 18723693]
- Add1 acts causally upstream of or within in utero embryonic development [PMID 18723693]
- Add1 acts causally upstream of or within homeostasis of number of cells within a tissue [PMID 18723693]
- Add1 has structural constituent of cytoskeleton [PMID 10485892]
Other statements:
- Add1 (located in cytoskeleton) [PMID 10485892]
- Add1 (located in membrane) [PMID 10485892]